Klf3 (Kruppel-like transcription factor 3 (basic))
Mus musculus, TRRUST v2

Content: regulatory links found by sentence-based text mining and checked by hand

Activated targets (1):
- Ckm (creatine kinase, muscle): PMID 20404088

Targets, direction not stated (5):
- Acta1 (actin alpha 1, skeletal muscle): PMID 20404088
- Hbb-bh1 (hemoglobin Z, beta-like embryonic chain): PMID 12621553
- Hbb-y (hemoglobin Y, beta-like embryonic chain): PMID 12621553
- Klf8 (Kruppel-like transcription factor 8): PMID 18687676
- Six4 (sine oculis-related homeobox 4): PMID 20404088
